# HpxS regulon

Organism: Marinobacter sp. ELB17
Source: RegPrecise 3
Regulator type: Transcription factor
Size: 5 genes in 3 operons
Method: comparative genomics reconstruction; positions are relative to the first gene's start codon

Regulated operons:
- COG2351. Site: AAATGTATACAATA at -107 (score 4.9). Genes: COG2351 (MELB17_16778): Transthyretin.
- hpxB-COG3257-COG3194. Sites: AATTGTACACGTTA at -261 (score 4.2); TATTGTGTACAAAA at -80 (score 5). Genes: hpxB (MELB17_16758): Allantoinase, urate catabolism protein; COG3257 (MELB17_16753): putative allantoin-urate catabolism protein; COG3194 (MELB17_16748): Ureidoglycolate hydrolase (EC 3.5.3.19).
- hpxS. Site: TTTCGTATACAATA at -51 (score 5.2). Genes: hpxS (MELB17_16768): Transcriptional regulator for allantoin utilization, GntR family.

Biological process: Allantoin utilization
Regulator family: GntR/Others
Regulator locus tag: MELB17_16768
Regulog: HpxS - Oceanospirillales/Alteromonadales
